Text mining of the figure suggests these Homo sapiens genes: DNMT3A, DNMT3B, GC, DNMT1

Caption: a | The DNA methylation cycle of cytosine nucleotide bases is depicted. DNA (cyto-sine-5)-methyltransferase 3A (DNMT3A) and DNMT3B add methylation (m) modifications to unmodified cytosines in a de novo manner, whereas DNMT1 acts to maintain established patterns during DNA replication. Passive demethylation results from a lack of maintenance methylation and is replication dependent, whereas active demethylation is directed by Ten-eleven translocation (TET) proteins and can be either replication dependent or independent. TET proteins mediate the serial oxidation of methylated cytosines (red bases), resulting in multiple intermediary bases, including 5-hydroxymethylcytosine (green bases). Eventually, modified bases are returned to an unmodified state via the base excision repair (BER) pathway. b | Nucleosomes consist of two copies each of the histone proteins H2A, H2B, H3 and H4 encircled by DNA. The amino-terminal tails of histone proteins protrude from the nucleosome structure and can be post-translationally modified. The amino acid sequence of the histone H3 N-terminal tail is shown along with the position of select lysines (K) that are subject to methylation (me) and/or acetylation (ac); however, this is not an exhaustive list of all H3 post-translational modifications. c | Chromatin can be broadly categorized as either euchromatin or heterochromatin on the basis of its accessibility level. Euchromatin is characterized by an open chromatin conformation that is less compact and more accessible by regulatory proteins (yellow oval). Heterochromatin is categorized as either facultative or constitutive. Both are more compact and inaccessible relative to euchromatin; however, constitutive heterochromatin is generally more compacted and is associated with gene-poor repetitive regions that largely remain in a closed state. Facultative heterochromatin, by contrast, is associated with regions that often transition to an open conformation as transcriptional requirements change. Each chromatin state has specific histone post-translational modifications that are associated with it, as depicted.
Paper: Epigenetic control of CD8+ T cell differentiation. Amanda N. Henning, et al. Nat Rev Immunol. 2018 May;18(5):340-356. PMC6327307, Figure 2 |
Pathway figure: Epigenetic control of CD8+ T cell differentiation.
